Regulon: ArsR regulon
Organism: Rhodococcus opacus B4
Source: RegPrecise 3
Regulator type: Transcription factor
Regulation mode: repressor
Size: 10 genes in 2 operons
Method: comparative genomics reconstruction; positions are relative to the first gene's start codon
Biological process: Arsenic resistance
Effector: Arsenite; Arsenate
Regulator family: ArsR
Regulator locus tag: ROP_29950, ROP_00150
Regulog: ArsR - Nocardiaceae

Regulated operons:
Operon arsR-arsB-arsC
  Site: TCAATATCGACGCATGTCGA at -13 (score 7.1)
  arsR (ROP_29950): Arsenical resistance operon repressor, ArsR family
  arsB (ROP_29960): Arsenate reductase (EC 1.20.4.1)
  arsC (ROP_29970): Arsenate reductase (EC 1.20.4.1)
Operon arsR-arsB-arsC-arsC-arsC-arsD-arsA
  Site: TCAATATCGACGTATGTCGA at -13 (score 7.2)
  arsR (ROP_00150): Arsenical resistance operon repressor, ArsR family
  arsB (ROP_00160): Arsenate reductase (EC 1.20.4.1)
  arsC (ROP_00170): Arsenate reductase (EC 1.20.4.1)
  arsC (ROP_00180): Arsenate reductase (EC 1.20.4.1)
  arsC (ROP_00190): Arsenate reductase (EC 1.20.4.1)
  arsD (ROP_00200): Arsenical resistance operon trans-acting repressor arsD
  arsA (ROP_00210): Arsenical pump-driving ATPase (EC 3.6.3.16)
